DNAJB1: pathway-derived functional interactions
Reactome functional interaction network. Organism: Homo sapiens.

- DNAJB1 acts on [catalysis, same complex] HSPA1B.
- DNAJB1 acts on [catalysis] HIKESHI.
- DNAJB1 is acted on by [activation] RPS19BP1.
- DNAJB1 is acted on by [catalysis] CREBBP, EP300.
- DNAJB1 is functionally linked, without direction, to [same complex, shared input] HSF1, MAPKAPK5, SIRT1.
- DNAJB1 is functionally linked, without direction, to [same complex] HSPA8.
- DNAJB1 is inhibited by (-) [inhibition] CCAR2.